Organism: Mus musculus

Receptors in cell-cell communication lists:
Kcnj3 (G protein-activated inward rectifier potassium channel 1): listed by MEBOCOST; metabolite channel
Kcnj5 (G protein-activated inward rectifier potassium channel 4): listed by MEBOCOST; metabolite channel
Kcnj6 (G protein-activated inward rectifier potassium channel 2): listed by MEBOCOST; metabolite channel
Slc5a1 ([this ligand]/glucose cotransporter 1): listed by MEBOCOST; metabolite transporter
Slc5a3 ([this ligand]/myo-inositol cotransporter): listed by MEBOCOST; metabolite transporter
Slc5a5 ([this ligand]/iodide cotransporter): listed by MEBOCOST; metabolite transporter
Trpm3 (Transient receptor potential cation channel subfamily M member 3): listed by MEBOCOST; metabolite receptor; channel

Ligand: Sodium